MetaCyc pathway: superpathway of adenosylcobalamin salvage from cobinamide I

8 reactions in ModelSEED biochemistry, ordered through shared intermediates.

1. rxn02897 | Nicotinate-nucleotide:dimethylbenzimidazole phospho-D-ribosyltransferase | Nicotinate ribonucleotide + Dimethylbenzimidazole <=> H+ + Niacin + alpha-Ribazole 5'-phosphate | EC 2.4.2.21
2. rxn19319 | CobS | alpha-Ribazole 5'-phosphate + Adenosylcobinamide-GDP <=> 2 H+ + GMP + adenosylcobalamin 5'-phosphate | EC 2.7.8.26
3. rxn25133 | adenosylcobalamin/alpha-ribazole phosphatase | H2O + adenosylcobalamin 5'-phosphate <=> Phosphate + Calomide | EC 3.1.3.73
4. rxn03536 | R05221 | ATP + Adenosyl cobinamide <=> ADP + H+ + Adenosyl cobinamide phosphate | EC 2.7.1.156
5. rxn03537 | R05222 | GTP + H+ + Adenosyl cobinamide phosphate <=> PPi + Adenosylcobinamide-GDP | EC 2.7.7.62
6. rxn41511 | unnamed reaction | Reduced-Flavoproteins + 2 [corrinoid adenosyltranferase]-cob(II)inamide <=> 3 H+ + Oxidized-Flavoproteins + 2 [corrinoid adenosyltranferase]-cob(I)inamide
7. rxn46140 | unnamed reaction | 2 ATP + 2 H+ + 2 [corrinoid adenosyltranferase]-cob(I)inamide <=> 2 Triphosphate + 2 Adenosyl cobinamide + 2 RH
8. rxn47961 | unnamed reaction | RH + Cbi(II) <=> [corrinoid adenosyltranferase]-cob(II)inamide

Classes: Adenosylcobalamin Salvage from Cobinamide; Cobinamide Salvage; Cobamide Biosynthesis; Vitamin Biosynthesis; Cofactor, Prosthetic Group, Electron Carrier, and Vitamin Biosynthesis

Contains: adenosylcobalamin biosynthesis from adenosylcobinamide-GDP I; adenosylcobinamide-GDP salvage from cobinamide I